SPO20 (SGD:S000004619)
GO-CAM causal activity model. Organism: Saccharomyces cerevisiae S288C.

Annotated activities:
- SPO20 has SNAP receptor activity; input SSO1 [PMID 10924463]
- SPO20 has SNAP receptor activity [PMID 9425151]
- SPO20 acts in ascospore-type prospore assembly [PMID 9425151]
- SPO20 has phosphatidic acid binding [PMID 27480805]
- SPO20 has phosphatidylinositol-4,5-bisphosphate binding [PMID 14742704]
Other statements:
- SPO20 (located in nucleus) [PMID 14742704]
- SPO20 (located in plasma membrane) [PMID 14742704]
- SPO20 (located in prospore membrane) [PMID 14742704]
- SPO20 (located in prospore membrane) [PMID 9425151]
- SPO20 (part of SNARE complex) [PMID 10924463]